# Pafah2, platelet-activating factor acetylhydrolase 2 (Mus musculus)

Lipid-related gene in the LIPID MAPS Proteome Database (LMP001925). Gene ID 100163. UniProt E9QNW6, Q8VDG7.

Synonyms: 2310074E22Rik; AI507170
Map Location: 4 D3 4
GO function: 1-alkyl-2-acetylglycerophosphocholine esterase activity (IEA)
GO process: lipid catabolic process (IEA)
Domains: Alpha/Beta hydrolase fold; Platelet-activating factor acetylhydrolase; Platelet-activating factor acetylhydrolase, eucaryote